# transcription factor MYC2
KEGG ortholog K13422
Symbol: MYC2

[Pathways]
  MAPK signaling pathway - plant (map04016)
  Plant hormone signal transduction (map04075)

[Functional classification]
  KEGG Orthology (KO) > Brite Hierarchies > Protein families: genetic information processing > Transcription factors
  Transcription factors > Eukaryotic type > Basic helix-loop-helix (bHLH) > HLH domain only

[Genes in model organisms]
  Arabidopsis thaliana (thale cress): MYC2
  Oryza sativa japonica (Japanese rice): 4349484

[References]
  Abe H et al. Arabidopsis AtMYC2 (bHLH) and AtMYB2 (MYB) function as transcriptional activators in abscisic acid signaling. Plant Cell 15:63-78 (2003) doi:10.1105/tpc.006130
  Toledo-Ortiz G et al. The Arabidopsis basic/helix-loop-helix transcription factor family. Plant Cell 15:1749-70 (2003) doi:10.1105/tpc.013839
